# Pseudopodium
Organism: Homo sapiens
Source: UniProt location, location

Members (5):
- ARRB1, KLHL41, LDB3, MYOZ1, PLA2G6